Organisms with evidence: Saccharomyces cerevisiae
Source: MetaCyc
The source copy stores no step order; order and directions below are inferred from shared metabolites.

Steps:
1. L-tryptophan + oxygen => N-Formyl-L-kynurenine (EC 1.13.11.11, 1.13.11.52)
   enzyme: L-tryptophan 2,3-dioxygenase [Homo sapiens], encoded by IDO1 (P14902); cofactors: heme b
   enzyme: tryptophan 2,3-dioxygenase [Homo sapiens], encoded by TDO2 (P48775); cofactors: heme b
   enzyme: tryptophan 2,3-dioxygenase [Saccharomyces cerevisiae], encoded by BNA2 (YJR078W)
   enzyme: tryptophan 2,3-dioxygenase [Streptomyces anulatus], encoded by acmG (D6R243)
   enzyme: tryptophan 2,3-dioxygenase [Cupriavidus metallidurans], encoded by kynA; located in cytosol
2. N-Formyl-L-kynurenine + H2O => L-kynurenine + formate + H+ (EC 3.5.1.9)
   enzyme: kynurenine formamidase, gene not recorded (protein kynurenine formamidase I); inhibited by dithionite, sulfite, Ag+, arsenate, fluoride, Zn2+, Cu2+, Hg2+
   enzyme: kynurenine formamidase [Mus musculus], encoded by Afmid (Q8K4H1)
   enzyme: kynurenine formamidase, gene not recorded (protein kynurenine formamidase II); inhibited by sulfite, Cu2+, Zn2+, Hg2+, Ag+, fluoride, dithionite, arsenate
   enzyme: kynurenine formamidase [Streptomyces anulatus], encoded by acmF (D6R242)
   enzyme: arylformamidase [Saccharomyces cerevisiae], encoded by BNA3 (YJL060W)
   enzyme: kynurenine formamidase, gene not recorded; inhibited by EDTA
   enzyme: arylformamidase [Cupriavidus metallidurans], encoded by kynB; located in cytosol
3. L-kynurenine + oxygen + NADPH + H+ => 3-hydroxy-L-kynurenine + H2O + NADP+ (EC 1.14.13.9)
   enzyme: kynurenine 3-monooxygenase [Streptosporangium sibiricum], encoded by sibC (C0LTL7)
   enzyme: kynurenine 3-monooxygenase [Saccharomyces cerevisiae], encoded by BNA4 (YBL098W); located in mitochondrial outer membrane
   enzyme: kynurenine 3-monooxygenase [Homo sapiens], encoded by KMO (O15229); cofactors: FAD; inhibited by (3-nitrobenzoyl)alanine, chloride, pyridoxal 5'-phosphate (noncompetitive); located in mitochondrial outer membrane
4. 3-hydroxy-L-kynurenine + H2O => H+ + 3-hydroxyanthranilate + L-alanine (EC 3.7.1.3)
   enzyme: 3-hydroxy-L-kynurenine hydrolase [Rattus norvegicus], encoded by Kynu (P70712); cofactors: pyridoxal 5'-phosphate
   enzyme: kynureninase [Homo sapiens], encoded by KYNU (Q16719)
   enzyme: kynureninase [Saccharomyces cerevisiae], encoded by BNA5 (YLR231C)
5. 3-hydroxyanthranilate + oxygen => 2-amino-3-carboxymuconate-6-semialdehyde (EC 1.13.11.6)
   enzyme: 3-hydroxyanthranilate 3,4-dioxygenase, gene not recorded (protein 3-hydroxyanthranilate 3,4-dioxygenase subunit); cofactors: an iron-sulfur cluster
   enzyme: 3-hydroxyanthranilate 3,4-dioxygenase [Geobacillus thermodenitrificans], encoded by nbaC (A4IT48)
   enzyme: 3-hydroxyanthranilate 3,4-dioxygenase [Pseudomonas fluorescens], encoded by nbaC (Q83V26); activated by Fe2+ (allosteric); inhibited by Cd2+, Zn2+, Cu2+
   enzyme: 3-hydroxyanthranilate 3,4-dioxygenase [Saccharomyces cerevisiae], encoded by BNA1 (YJR025C)
   enzyme: 3-hydroxyanthranilate 3,4-dioxygenase [Homo sapiens], encoded by HAAO (P46952); cofactors: Fe2+; inhibited by Cd2+, Zn2+, 3-hydroxybenzoate; located in cytosol
6. 2-amino-3-carboxymuconate-6-semialdehyde => quinolinate + H2O + H+ (spontaneous)
7. 5-phospho-α-D-ribose 1-diphosphate + quinolinate + 2 H+ => β-nicotinate D-ribonucleotide + diphosphate + CO2 (EC 2.4.2.19)
   enzyme: quinolinate phosphoribosyltransferase (decarboxylating) [Nicotiana tabacum], encoded by pTQPT1 (LOC107829122)
   enzyme: quinolinate phosphoribosyltransferase (decarboxylating), gene not recorded
   enzyme: quinolinate phosphoribosyltransferase (decarboxylating), gene not recorded (protein QPT subunit); activated by Mg2+; inhibited by picolinate
   enzyme: nicotinate-nucleotide pyrophosphorylase [Homo sapiens], encoded by QPRT (Q15274)
   enzyme: quinolinate phosphoribosyltransferase (decarboxylating) [Escherichia coli], encoded by nadC (b0109); cofactors: Mg2+; inhibited by phthalate (competitive), diphosphate (noncompetitive), β-nicotinate D-ribonucleotide (competitive), β-D-fructose 1,6-bisphosphate (competitive); located in cytosol
   enzyme: quinolinate phosphoribosyltransferase (decarboxylating) [Nicotiana rustica], encoded by pRQPT1 (Q9SMC1)
   enzyme: quinolinate phosphoribosyl transferase (decarboxylating) [Saccharomyces cerevisiae], encoded by BNA6 (YFR047C)
   enzyme: quinolinate phosphoribosyl transferase (decarboxylating) [Arabidopsis thaliana], encoded by At2g01350; located in chloroplast
8. a [histone]-N6-acetyl-L-lysine + NAD+ + H2O => a [histone]-L-lysine + 2''-O-acetyl-ADP-ribose + nicotinamide (EC 2.3.1.286)
   enzyme: histone acetyllysine N-acetyltransferase [Saccharomyces cerevisiae], encoded by SIR2 (YDL042C); located in nucleolus, nuclear lumen, nucleus
9. nicotinamide + H2O => ammonium + nicotinate (EC 3.5.1.19)
   enzyme: nicotinamidase, gene not recorded
   enzyme: nicotinamide amidase [Pseudomonas chlororaphis], encoded by amdA (P27765)
   enzyme: nicotinamidase [Escherichia coli], encoded by pncA (b1768); inhibited by NAD+ (competitive); located in cytosol
   enzyme: nicotinamidase [Saccharomyces cerevisiae], encoded by PNC1 (YGL037C); inhibited by ADP (noncompetitive), β-nicotinamide D-ribonucleotide (competitive), ADP-D-ribose (noncompetitive), NAD+ (competitive)
10. nicotinate + 5-phospho-α-D-ribose 1-diphosphate + ATP + H2O => β-nicotinate D-ribonucleotide + diphosphate + ADP + phosphate (EC 6.3.4.21)
   enzyme: nicotinate phosphoribosyl transferase, gene not recorded
   enzyme: nicotinate phosphoribosyltransferase, gene not recorded; activated by ATP
   enzyme: nicotinate phosphoribosyltransferase [Escherichia coli], encoded by pncB (b0931); located in cytosol
   enzyme: nicotinate phosphoribosyl transferase [Saccharomyces cerevisiae], encoded by NPT1
11. β-nicotinate D-ribonucleotide + ATP + H+ => nicotinate adenine dinucleotide + diphosphate (EC 2.7.7.18)
   enzyme: nicotinamide mononucleotide adenylyltransferase [Homo sapiens], encoded by NMNAT3 (FKSG76), NMNAT2 (Q9BZQ4), NMNAT1 (Q9HAN9)
   enzyme: nicotinate mononucleotide adenylyltransferase, gene not recorded
   enzyme: nicotinate nucleotide adenylyltransferase [Saccharomyces cerevisiae], encoded by NMA2 (YGR010W)
   enzyme: nicotinate nucleotide adenylyltransferase [Saccharomyces cerevisiae], encoded by NMA1 (YLR328W); activated by Ni2+; inhibited by Hg2+
   enzyme: nicotinate-mononucleotide adenylyltransferase [Escherichia coli], encoded by nadD (b0639); cofactors: Mg2+; activated by K+; located in cytosol
   follows step 7
12. ATP + nicotinate adenine dinucleotide + L-glutamine + H2O => H+ + L-glutamate + AMP + diphosphate + NAD+ (EC 6.3.5.1)
   enzyme: glutamine-dependent NAD(+) synthetase [Homo sapiens], encoded by NADSYN1 (Q6IA69)
   enzyme: NAD+ synthetase, glutamine dependent [Escherichia coli], encoded by nadE (b1740); located in cytosol
   enzyme: NAD synthetase (glutamine dependent), gene not recorded
   enzyme: glutamine-dependent NAD synthase, gene not recorded
   enzyme: glutamine-dependent NAD(+) synthetase [Saccharomyces cerevisiae], encoded by QNS1
13. 1-(β-D ribofuranosyl)nicotinamide + ATP => H+ + β-nicotinamide D-ribonucleotide + ADP (EC 2.7.1.22)
   enzyme: ribosylnicotinamide kinase [Escherichia coli], encoded by nadR (b4390); located in cytosol, inner membrane (sensu Gram-negative Bacteria)
   enzyme: nicotinamide riboside kinase [Saccharomyces cerevisiae], encoded by NRK1 (YNL129W)
   enzyme: ribosylnicotineamide kinase [Haemophilus influenzae], encoded by nadR (HI_0763)
14. H+ + β-nicotinamide D-ribonucleotide + ATP => NAD+ + diphosphate (EC 2.7.7.1)
   enzyme: nicotinamide mononucleotide adenylyltransferase [Homo sapiens], encoded by NMNAT3 (FKSG76), NMNAT1 (Q9HAN9), NMNAT2 (Q9BZQ4)
   enzyme: nicotinamide mononucleotide adenylyltransferase [Sulfolobus solfataricus], encoded by nadM (SSO0255); activated by sulfate (allosteric)
   enzyme: nicotinamide mononucleotide adenylyltransferase [Synechocystis sp. PCC 6803], encoded by nadM (slr0787); cofactors: Co2+, Mg2+, Mn2+
   enzyme: nicotinamide mononucleotide adenylyltransferase [Haemophilus influenzae], encoded by nadR (HI_0763)
   enzyme: nicotinamide mononucleotide adenylyltransferase [Saccharomyces cerevisiae], encoded by NMA2 (YGR010W), NMA1 (YLR328W)
   enzyme: NMN adenylyltransferase [Escherichia coli], encoded by nadR (b4390); cofactors: Mg2+; located in cytosol, inner membrane (sensu Gram-negative Bacteria)

Genes (42): IDO1, TDO2, BNA2, acmG, kynA, Afmid, acmF, BNA3, kynB, sibC, BNA4, KMO, Kynu, KYNU, BNA5, nbaC, BNA1, HAAO, pTQPT1, QPRT, nadC, pRQPT1, BNA6, At2g01350, SIR2, amdA, pncA, PNC1, pncB, NPT1, NMNAT3, NMNAT2, NMA2, NMNAT1, NMA1, nadD, NADSYN1, nadE, QNS1, nadR, NRK1, nadM

This is the pathway superpathway of NAD biosynthesis in eukaryotes

Identifier: PWY-3502
Pathway class: NAD Biosynthesis
Sub-pathways: NAD salvage pathway IV (from nicotinamide riboside); NAD salvage pathway V (PNC V cycle); L-tryptophan degradation to 2-amino-3-carboxymuconate semialdehyde; NAD biosynthesis from 2-amino-3-carboxymuconate semialdehyde
Expected taxonomic range: Eukaryota
References: PMID 11884393, 12648681, 14724176, 12062417

Summary:
NAD is an ubiquitous molecule that participates in many metabolic reactions. It also plays important roles in transcriptional regulation, longevity, calorie-restriction-mediated life-span extension and age-associated diseases. In yeast, it has been shown that NAD affects longevity and transcriptional silencing through the regulation of the Sir2p family of NAD-dependent deacetylases [PMID 12648681, 14724176].

NAD is synthesised via two major pathways in eukaryotic systems. In the de novo pathway (NAD biosynthesis II (from tryptophan)), the nicotinic acid moiety of NAD is synthesized from tryptophan via the kynurenine pathway. In yeast, the de novo pathway consists of six enzymatic steps (catalyzed by the products of the BNA genes) and one non-enzymatic reaction.

In the NAD salvage pathway I, the nicotinate moiety of NAD is generated by the recycling of degraded NAD products such as nicotinamide [PMID 12062417, 11884393].

The two pathways converge at nicotinate nucleotide, and continue along the same path, generating NAD via deamido-NAD.
